Crb1 PMID:25147295
Organism: Mus musculus
Type: Gene Ontology causal activity model

Activities:
1. activity of Crb1 [PMID 25147295]
   is causally upstream of or within step 2 (retina morphogenesis in camera-type eye) [PMID 25147295]
2. retina morphogenesis in camera-type eye
   part of: retina development in camera-type eye [PMID 25147295]
3. activity of Crb1 [PMID 25147295]
   is causally upstream of or within blood vessel remodeling [PMID 25147295]
4. activity of Crb1 [PMID 25147295]
   is causally upstream of or within step 5 (microglia differentiation) [PMID 25147295]
5. microglia differentiation
   part of: glial cell differentiation [PMID 25147295]
6. activity of Crb1 [PMID 25147295]
   is causally upstream of or within glial cell differentiation [PMID 25147295]
7. activity of Crb1 [PMID 25147295]
   is causally upstream of or within step 8 (photoreceptor cell maintenance) [PMID 25147295]
8. photoreceptor cell maintenance
   part of: retina homeostasis [PMID 25147295]

Gene products: Crb1